Proposed model of the interplay between the GASpathway and the K2P channel TWK-7 in Gamma-aminobutyric acid (GABA)ergic motor neurons of C
Locomotion Behavior Is Affected by the GαS Pathway and the Two-Pore-Domain K+ Channel TWK-7 Interacting in GABAergic Motor Neurons in Caenorhabditis elegans. Dieter-Christian Gottschling, et al. Genetics. 2017 May;206(1):283-297. PMC5419475, F5

Proposed model of the interplay between the GαSpathway and the K2P channel TWK-7 in γ-aminobutyric acid (GABA)ergic motor neurons of C. elegans. Stimulation of the G protein-coupled receptor GSA-1 activates the GαSpathway inducing cAMP synthesis by the adenylate cyclase 1 (ACY-1). Phosphodiesterase 4 (PDE-4) counteracts this process by hydrolyzing cAMP (; ). (A) In wild-type background, elevated cAMP levels elicit the dissociation of the two inhibitory KIN-2/RIβ subunits from the KIN-1/KIN-2 heterotetramer causing KIN-1/PKA activation. Accordingly, KIN-1/PKA is hyperactivated in kin-2 reduction of function mutants such as kin-2(cau1) or kin-2(ce179) (not depicted in the model). Our data suggest that activated KIN-1/PKA functions epistatically in GABAergic motor neurons to its putative downstream target TWK-7. Inactivation of TWK-7 leads to enhanced locomotor activity and hyperactive locomotion behavior. (B) When overexpressing dominant negative KIN-2(G310D) in GABAergic motor neurons of wild-type worms, the KIN-1/KIN-2 holoenzyme is insensitive to cAMP and TWK-7 remains active. Therefore, these animals move with reduced crawling activity and exhibit a lethargic locomotion behavior. (C) Acting downstream of KIN-1/PKA, TWK-7(null) rescues the lethargic locomotion phenotype induced by specific overexpression of dominant negative KIN-2(G310D) in GABAergic motor neurons.

Automatic matches of the figure's words to Caenorhabditis elegans gene names (unchecked): gsa-1, acy-1, pde-4, kin-2, kin-1, twk-7
